Renz2020 - GEM of Human alveolar macrophage with SARS-CoV-2 (BioModels MODEL2003020001)

Background: The novel coronavirus (SARS-CoV-2) currently spreads worldwide, causing the disease COVID-19. The number of infections increases daily, without any approved antiviral therapy. The recently released viral nucleotide sequence enables the identification of therapeutic targets, e.g., by analyzing integrated human-virus metabolic models. Investigations of changed metabolic processes after virus infections and the effect of knock-outs on the host and the virus can reveal new potential targets. Results: We generated an integrated host-virus genome-scale metabolic model of human alveolar macrophages and SARS-CoV-2. Analyses of stoichiometric and metabolic changes between uninfected and infected host cells using flux balance analysis (FBA) highlighted the different requirements of host and virus. Conclusion: Consequently, alterations in the metabolism can have different effects on host and virus, leading to potential antiviral targets. One of these potential targets is guanylate kinase (GK1). In FBA analyses, the knock-out of the guanylate kinase decreased the growth of the virus to zero, while not affecting the host. As GK1 inhibitors are described in the literature, its potential therapeutic effect for SARS-CoV-2 infections needs to be verified in in-vitro experiments.
Publication: FBA reveals guanylate kinase as a potential target for antiviral therapies against SARS-CoV-2 | Alina Renz, Lina Widerspick, Andreas Dräger | Bioinformatics , 12/ 2020 , Volume 36 , Issue Supplement_2 , pages: i813-i821 , Other Link (URL): https://doi.org/10.1093/bioinformatics/btaa813 | Computational Systems Biology of Infections and Antimicrobial-Resistant Pathogens, Institute for Bioinformatics and Medical Informatics (IBMI), University of Tübingen, 72076 Tübingen, Germany | Motivation The novel coronavirus (SARS-CoV-2) currently spreads worldwide, causing the disease COVID-19. The number of infections increases daily, without any approved antiviral therapy. The recently released viral nucleotide sequence enables the identification of therapeutic targets, e.g. by analyzing integrated human-virus metabolic models. Investigations of changed metabolic processes after virus infections and the effect of knock-outs on the host and the virus can reveal new potential targets. Results We generated an integrated host–virus genome-scale metabolic model of human alveolar macrophages and SARS-CoV-2. Analyses of stoichiometric and metabolic changes between uninfected and infected host cells using flux balance analysis (FBA) highlighted the different requirements of host and virus. Consequently, alterations in the metabolism can have different effects on host and virus, leading to potential antiviral targets. One of these potential targets is guanylate kinase (GK1). In FBA analyses, the knock-out of the GK1 decreased the growth of the virus to zero, while not affecting the host. As GK1 inhibitors are described in the literature, its potential therapeutic effect for SARS-CoV-2 infections needs to be verified in in-vitro experiments. Availability and implementation The computational model is accessible at https://identifiers.org/biomodels.db/MODEL2003020001.

Format: COMBINE archive (0.1)